One subsystem of OptFlux repository model iLC915, a genome-scale metabolic model of Komagataella phaffii GS115: 17 reactions and 6 genes.

- (2E)-Hexacosanoyl-CoA + NADPH_C21H30N7O17P3 + H+_H -> Hexacosanoyl-CoA + NADP+_C21H29N7O17P3 in the cytoplasm. (2E)-Docosanoyl-CoA reductase, encoded by PAS_chr4_0780.
- (2E)-Tetracosanoyl-CoA + NADPH_C21H30N7O17P3 + H+_H -> Tetracosanoyl-CoA_C45H82N7O17P3S + NADP+_C21H29N7O17P3 in the cytoplasm. (2E)-Docosanoyl-CoA reductase, encoded by PAS_chr4_0780.
- Malonyl-CoA_C24H38N7O19P3S + Tetracosanoyl-CoA_C45H82N7O17P3S -> CO2_CO2 + 3-Hexacosanoyl-CoA + CoA_C21H36N7O16P3S in the cytoplasm. Eicosanoyl-CoA:malonyl-CoA C-acyltransferase, encoded by (PAS_chr3_0602 or PAS_chr3_0236) or PAS_chr3_1250.
- Octadecanoic acid_C18H36O2 + CoA_C21H36N7O16P3S + ATP_C10H16N5O13P3 -> Diphosphate_P2H4O7 + AMP_C10H14N5O7P + Stearoyl-CoA_C39H70N7O17P3S in the cytoplasm. Stearoyl-CoA hydrolase, encoded by PAS_chr2-1_0545.
- Malonyl-CoA_C24H38N7O19P3S + Stearoyl-CoA_C39H70N7O17P3S -> CO2_CO2 + 3-Eicosanoyl-CoA + CoA_C21H36N7O16P3S in the cytoplasm. Stearoyl-CoA:malonyl-CoA C-acyltransferase, encoded by (PAS_chr3_0602 or PAS_chr3_0236) or PAS_chr3_1250.
- 3-Eicosanoyl-CoA + NADPH_C21H30N7O17P3 + H+_H -> 3-Hydroxyeicosanoyl-CoA + NADP+_C21H29N7O17P3 in the cytoplasm. 3-Eicosanoyl-CoA reductase, no gene assigned.
- 3-Hydroxyeicosanoyl-CoA -> H2O_H2O + (2E)-Eicosanoyl-CoA in the cytoplasm. 3-Hydroxyeicosanoyl-CoA dehydrogenase, encoded by PAS_chr3_0222.
- (2E)-Eicosanoyl-CoA + NADPH_C21H30N7O17P3 + H+_H -> Eicosanoyl-CoA_C41H74N7O17P3S + NADP+_C21H29N7O17P3 in the cytoplasm. (2E)-Eicosanoyl-CoA reductase, encoded by PAS_chr4_0780.
- Eicosanoyl-CoA_C41H74N7O17P3S + Malonyl-CoA_C24H38N7O19P3S -> 3-Docosanoyl-CoA + CO2_CO2 + CoA_C21H36N7O16P3S in the cytoplasm. Eicosanoyl-CoA:malonyl-CoA C-acyltransferase, encoded by (PAS_chr3_0602 or PAS_chr3_0236) or PAS_chr3_1250.
- 3-Docosanoyl-CoA + NADPH_C21H30N7O17P3 + H+_H -> 3-Hydroxydocosanoyl-CoA + NADP+_C21H29N7O17P3 in the cytoplasm. 3-Docosanoyl-CoA reductase, no gene assigned.
- 3-Hydroxydocosanoyl-CoA -> (2E)-Docosanoyl-CoA + H2O_H2O in the cytoplasm. 3-Hydroxydocosanoyl-CoA dehydrogenase, encoded by PAS_chr3_0222.
- (2E)-Docosanoyl-CoA + NADPH_C21H30N7O17P3 + H+_H -> NADP+_C21H29N7O17P3 + Docosanoyl-CoA_C43H78N7O17P3S in the cytoplasm. (2E)-Docosanoyl-CoA reductase, encoded by PAS_chr4_0780.
- Malonyl-CoA_C24H38N7O19P3S + Docosanoyl-CoA_C43H78N7O17P3S -> CO2_CO2 + CoA_C21H36N7O16P3S + 3-Tetracosanoyl-CoA in the cytoplasm. Eicosanoyl-CoA:malonyl-CoA C-acyltransferase, encoded by (PAS_chr3_0602 or PAS_chr3_0236) or PAS_chr3_1250.
- NADPH_C21H30N7O17P3 + 3-Tetracosanoyl-CoA + H+_H -> 3-Hydroxytetracosanoyl-CoA + NADP+_C21H29N7O17P3 in the cytoplasm. 3-Docosanoyl-CoA reductase, no gene assigned.
- 3-Hydroxytetracosanoyl-CoA -> H2O_H2O + (2E)-Tetracosanoyl-CoA in the cytoplasm. 3-Hydroxydocosanoyl-CoA dehydrogenase, encoded by PAS_chr3_0222.
- 3-Hexacosanoyl-CoA + NADPH_C21H30N7O17P3 + H+_H -> 3-Hydroxyhexacosanoyl-CoA + NADP+_C21H29N7O17P3 in the cytoplasm. 3-Docosanoyl-CoA reductase, no gene assigned.
- 3-Hydroxyhexacosanoyl-CoA -> H2O_H2O + (2E)-Hexacosanoyl-CoA in the cytoplasm. 3-Hydroxydocosanoyl-CoA dehydrogenase, encoded by PAS_chr3_0222.

Genes: PAS_chr4_0780, PAS_chr2-1_0545, PAS_chr3_0222, PAS_chr3_0602, PAS_chr3_0236, PAS_chr3_1250

Subsystem: Biosynthesis of very long fatty acids